Lipids (part 2 of 2)
Mus musculus, Comparative Toxicogenomics Database, MeSH D008055

- mono-(2-ethylhexyl)phthalate promotes the reaction [[[Dexamethasone co-treated with 1-Methyl-3-isobutylxanthine co-treated with INS1 protein] affects cellular lipid metabolic process] which results in increased abundance of Lipids], in Skull, Bone Marrow, Stromal Cells, Cell Line (PMID 34323617)
- netoglitazone promotes the reaction [[[1-Methyl-3-isobutylxanthine co-treated with INS1 protein] affects cellular lipid metabolic process] which results in increased abundance of Lipids], in 3T3-L1 Cells (PMID 34323617)
- netoglitazone promotes the reaction [[[Dexamethasone co-treated with 1-Methyl-3-isobutylxanthine co-treated with INS1 protein] affects cellular lipid metabolic process] which results in increased abundance of Lipids], in 3T3-L1 Cells (PMID 34323617)
- netoglitazone promotes the reaction [[[Dexamethasone co-treated with 1-Methyl-3-isobutylxanthine co-treated with INS1 protein] affects cellular lipid metabolic process] which results in increased abundance of Lipids], in Skull, Bone Marrow, Stromal Cells, Cell Line (PMID 34323617)
- [nuciferine affects cellular lipid metabolic process] which results in decreased abundance of Lipids, in 3T3-L1 Cells (PMID 35565866)
- [[perfluorooctanoic acid co-treated with perfluorooctane sulfonic acid co-treated with perfluorohexanesulfonic acid co-treated with Dietary Fats] affects cellular lipid metabolic process] which results in increased abundance of Lipids, in Liver (PMID 34464680)
- Pioglitazone promotes the reaction [[[1-Methyl-3-isobutylxanthine co-treated with INS1 protein] affects cellular lipid metabolic process] which results in increased abundance of Lipids], in 3T3-L1 Cells (PMID 34323617)
- Pioglitazone promotes the reaction [[[Dexamethasone co-treated with 1-Methyl-3-isobutylxanthine co-treated with INS1 protein] affects cellular lipid metabolic process] which results in increased abundance of Lipids], in 3T3-L1 Cells (PMID 34323617)
- Pioglitazone promotes the reaction [[[Dexamethasone co-treated with 1-Methyl-3-isobutylxanthine co-treated with INS1 protein] affects cellular lipid metabolic process] which results in increased abundance of Lipids], in Skull, Bone Marrow, Stromal Cells, Cell Line (PMID 34323617)
- protectin D1 promotes the reaction [[[Dexamethasone co-treated with 1-Methyl-3-isobutylxanthine co-treated with INS1 protein] affects cellular lipid metabolic process] which results in increased abundance of Lipids], in Skull, Bone Marrow, Stromal Cells, Cell Line (PMID 34323617)
- quinoxyfen promotes the reaction [[[1-Methyl-3-isobutylxanthine co-treated with INS1 protein] affects cellular lipid metabolic process] which results in increased abundance of Lipids], in 3T3-L1 Cells (PMID 34323617)
- Roscovitine inhibits the reaction [[[1-Methyl-3-isobutylxanthine co-treated with INS1 protein] affects cellular lipid metabolic process] which results in increased abundance of Lipids], in 3T3-L1 Cells (PMID 34323617)
- Roscovitine promotes the reaction [[[Dexamethasone co-treated with 1-Methyl-3-isobutylxanthine co-treated with INS1 protein] affects cellular lipid metabolic process] which results in increased abundance of Lipids], in 3T3-L1 Cells (PMID 34323617)
- Roscovitine promotes the reaction [[[Dexamethasone co-treated with 1-Methyl-3-isobutylxanthine co-treated with INS1 protein] affects cellular lipid metabolic process] which results in increased abundance of Lipids], in Skull, Bone Marrow, Stromal Cells, Cell Line (PMID 34323617)
- Rosiglitazone promotes the reaction [[[1-Methyl-3-isobutylxanthine co-treated with INS1 protein] affects cellular lipid metabolic process] which results in increased abundance of Lipids], in 3T3-L1 Cells (PMID 34323617)
- Rosiglitazone promotes the reaction [[[Dexamethasone co-treated with 1-Methyl-3-isobutylxanthine co-treated with INS1 protein] affects cellular lipid metabolic process] which results in increased abundance of Lipids], in 3T3-L1 Cells (PMID 34323617)
- Rosiglitazone promotes the reaction [[[Dexamethasone co-treated with 1-Methyl-3-isobutylxanthine co-treated with INS1 protein] affects cellular lipid metabolic process] which results in increased abundance of Lipids], in Skull, Bone Marrow, Stromal Cells, Cell Line (PMID 34323617)
- S26948 promotes the reaction [[[1-Methyl-3-isobutylxanthine co-treated with INS1 protein] affects cellular lipid metabolic process] which results in increased abundance of Lipids], in 3T3-L1 Cells (PMID 34323617)
- S26948 promotes the reaction [[[Dexamethasone co-treated with 1-Methyl-3-isobutylxanthine co-treated with INS1 protein] affects cellular lipid metabolic process] which results in increased abundance of Lipids], in 3T3-L1 Cells (PMID 34323617)
- S26948 promotes the reaction [[[Dexamethasone co-treated with 1-Methyl-3-isobutylxanthine co-treated with INS1 protein] affects cellular lipid metabolic process] which results in increased abundance of Lipids], in Skull, Bone Marrow, Stromal Cells, Cell Line (PMID 34323617)
- sodium arsenite inhibits the reaction [[[1-Methyl-3-isobutylxanthine co-treated with INS1 protein] affects cellular lipid metabolic process] which results in increased abundance of Lipids], in 3T3-L1 Cells (PMID 34323617)
- T 0070907 inhibits the reaction [[[Dexamethasone co-treated with 1-Methyl-3-isobutylxanthine co-treated with INS1 protein] affects cellular lipid metabolic process] which results in increased abundance of Lipids], in Skull, Bone Marrow, Stromal Cells, Cell Line (PMID 34323617)
- T0901317 inhibits the reaction [[[Dexamethasone co-treated with 1-Methyl-3-isobutylxanthine co-treated with INS1 protein] affects cellular lipid metabolic process] which results in increased abundance of Lipids], in Skull, Bone Marrow, Stromal Cells, Cell Line (PMID 34323617)
- tebuconazole promotes the reaction [[[1-Methyl-3-isobutylxanthine co-treated with INS1 protein] affects cellular lipid metabolic process] which results in increased abundance of Lipids], in 3T3-L1 Cells (PMID 34323617)
- tebuconazole promotes the reaction [[[Dexamethasone co-treated with 1-Methyl-3-isobutylxanthine co-treated with INS1 protein] affects cellular lipid metabolic process] which results in increased abundance of Lipids], in 3T3-L1 Cells (PMID 34323617)
- Telmisartan promotes the reaction [[[1-Methyl-3-isobutylxanthine co-treated with INS1 protein] affects cellular lipid metabolic process] which results in increased abundance of Lipids], in 3T3-L1 Cells (PMID 34323617)
- Telmisartan promotes the reaction [[[Dexamethasone co-treated with 1-Methyl-3-isobutylxanthine co-treated with INS1 protein] affects cellular lipid metabolic process] which results in increased abundance of Lipids], in 3T3-L1 Cells (PMID 34323617)
- Telmisartan promotes the reaction [[[Dexamethasone co-treated with 1-Methyl-3-isobutylxanthine co-treated with INS1 protein] affects cellular lipid metabolic process] which results in increased abundance of Lipids], in Skull, Bone Marrow, Stromal Cells, Cell Line (PMID 34323617)
- tesaglitazar promotes the reaction [[[1-Methyl-3-isobutylxanthine co-treated with INS1 protein] affects cellular lipid metabolic process] which results in increased abundance of Lipids], in 3T3-L1 Cells (PMID 34323617)
- tesaglitazar promotes the reaction [[[Dexamethasone co-treated with 1-Methyl-3-isobutylxanthine co-treated with INS1 protein] affects cellular lipid metabolic process] which results in increased abundance of Lipids], in 3T3-L1 Cells (PMID 34323617)
- tesaglitazar promotes the reaction [[[Dexamethasone co-treated with 1-Methyl-3-isobutylxanthine co-treated with INS1 protein] affects cellular lipid metabolic process] which results in increased abundance of Lipids], in Skull, Bone Marrow, Stromal Cells, Cell Line (PMID 34323617)
- tetrabromobisphenol A promotes the reaction [[[Dexamethasone co-treated with 1-Methyl-3-isobutylxanthine co-treated with INS1 protein] affects cellular lipid metabolic process] which results in increased abundance of Lipids], in Skull, Bone Marrow, Stromal Cells, Cell Line (PMID 34323617)
- Tretinoin inhibits the reaction [[[Dexamethasone co-treated with 1-Methyl-3-isobutylxanthine co-treated with INS1 protein] affects cellular lipid metabolic process] which results in increased abundance of Lipids], in 3T3-L1 Cells (PMID 34323617)
- tributyltin promotes the reaction [[[1-Methyl-3-isobutylxanthine co-treated with INS1 protein] affects cellular lipid metabolic process] which results in increased abundance of Lipids], in 3T3-L1 Cells (PMID 34323617)
- tributyltin promotes the reaction [[[Dexamethasone co-treated with 1-Methyl-3-isobutylxanthine co-treated with INS1 protein] affects cellular lipid metabolic process] which results in increased abundance of Lipids], in Skull, Bone Marrow, Stromal Cells, Cell Line (PMID 34323617)
- triflumizol promotes the reaction [[[1-Methyl-3-isobutylxanthine co-treated with INS1 protein] affects cellular lipid metabolic process] which results in increased abundance of Lipids], in 3T3-L1 Cells (PMID 34323617)
- triflumizol promotes the reaction [[[Dexamethasone co-treated with 1-Methyl-3-isobutylxanthine co-treated with INS1 protein] affects cellular lipid metabolic process] which results in increased abundance of Lipids], in Skull, Bone Marrow, Stromal Cells, Cell Line (PMID 34323617)
- triphenyl phosphate promotes the reaction [[[1-Methyl-3-isobutylxanthine co-treated with INS1 protein] affects cellular lipid metabolic process] which results in increased abundance of Lipids], in 3T3-L1 Cells (PMID 34323617)
- triphenyl phosphate promotes the reaction [[[Dexamethasone co-treated with 1-Methyl-3-isobutylxanthine co-treated with INS1 protein] affects cellular lipid metabolic process] which results in increased abundance of Lipids], in 3T3-L1 Cells (PMID 34323617)
- triphenyl phosphate promotes the reaction [[[Dexamethasone co-treated with 1-Methyl-3-isobutylxanthine co-treated with INS1 protein] affects cellular lipid metabolic process] which results in increased abundance of Lipids], in Skull, Bone Marrow, Stromal Cells, Cell Line (PMID 34323617)
- triphenyltin chloride promotes the reaction [[[1-Methyl-3-isobutylxanthine co-treated with INS1 protein] affects cellular lipid metabolic process] which results in increased abundance of Lipids], in 3T3-L1 Cells (PMID 34323617)
- triphenyltin chloride promotes the reaction [[[Dexamethasone co-treated with 1-Methyl-3-isobutylxanthine co-treated with INS1 protein] affects cellular lipid metabolic process] which results in increased abundance of Lipids], in Skull, Bone Marrow, Stromal Cells, Cell Line (PMID 34323617)
- Troglitazone promotes the reaction [[[1-Methyl-3-isobutylxanthine co-treated with INS1 protein] affects cellular lipid metabolic process] which results in increased abundance of Lipids], in 3T3-L1 Cells (PMID 34323617)
- Troglitazone promotes the reaction [[[Dexamethasone co-treated with 1-Methyl-3-isobutylxanthine co-treated with INS1 protein] affects cellular lipid metabolic process] which results in increased abundance of Lipids], in 3T3-L1 Cells (PMID 34323617)
- [bisphenol AF affects cellular response to xenobiotic stimulus] which results in decreased abundance of Lipids, in Liver (PMID 30145421)
- [bisphenol S affects cellular response to xenobiotic stimulus] which results in increased abundance of Lipids, in Liver (PMID 30145421)
- [penconazole affects glycolipid metabolic process] which affects the abundance of Lipids, in Liver (PMID 31733957)
- [decabromodiphenyl ethane affects lipid biosynthetic process] which results in increased abundance of Lipids, in Liver (PMID 35817173)
- [Dexamethasone affects lipid biosynthetic process] which results in increased abundance of Lipids, in Liver (PMID 35589016)
- [Antimony results in increased lipid droplet formation] which results in increased abundance of Lipids, in 3T3-L1 Cells (PMID 37858840)
- [Dietary Fats affects lipid homeostasis] which results in increased abundance of Lipids, in Liver (PMID 28554169)
- [Ethanol affects lipid homeostasis] which results in increased abundance of Lipids, in Liver, Cell Line (PMID 36535314)
- [geraniol affects lipid homeostasis] which results in decreased abundance of Lipids, in Liver (PMID 26141755)
- neohesperidin inhibits the reaction [[Dietary Fats affects lipid homeostasis] which results in increased abundance of Lipids], in Liver (PMID 28554169)
- Thymol inhibits the reaction [[Ethanol affects lipid homeostasis] which results in increased abundance of Lipids], in Liver, Cell Line (PMID 36535314)
- [4-cumylphenol affects lipid metabolic process] which results in increased abundance of Lipids, in 3T3-L1 Cells, Adipocytes (PMID 31820560)
- Acetylcysteine inhibits the reaction [[[bisphenol A co-treated with Dietary Fats co-treated with Cholesterol co-treated with Cholic Acid] affects lipid metabolic process] which results in increased abundance of Lipids], in Liver (PMID 35622622)
- [A mutant form results in increased lipid metabolic process] which results in increased abundance of Lipids, in Liver (PMID 25620042)
- [A protein affects lipid metabolic process] which results in increased abundance of Lipids, in Kidney (PMID 37769864)
- [bisphenol A affects lipid metabolic process] which results in increased abundance of Lipids, in 3T3-L1 Cells, Adipocytes (PMID 31820560)
- [[bisphenol A co-treated with Dietary Fats co-treated with Cholesterol co-treated with Cholic Acid] affects lipid metabolic process] which results in increased abundance of Lipids, in Liver (PMID 35622622)
- [bisphenol B affects lipid metabolic process] which results in increased abundance of Lipids, in 3T3-L1 Cells, Adipocytes (PMID 31820560)
- [bisphenol E affects lipid metabolic process] which results in increased abundance of Lipids, in 3T3-L1 Cells, Adipocytes (PMID 31820560)
- [bisphenol F affects lipid metabolic process] which results in increased abundance of Lipids, in 3T3-L1 Cells, Adipocytes (PMID 31820560)
- [bisphenol S affects lipid metabolic process] which results in increased abundance of Lipids, in 3T3-L1 Cells, Adipocytes (PMID 31820560)
- [Dietary Fats affects lipid metabolic process] which results in increased abundance of Lipids, in Serum (PMID 33070067)
- [Diethylhexyl Phthalate affects lipid metabolic process] which results in increased abundance of Lipids, in Serum (PMID 28105114)
- endosulfan sulfate inhibits the reaction [[Dietary Fats affects lipid metabolic process] which results in increased abundance of Lipids], in Serum (PMID 33070067)
- imeglimin inhibits the reaction [[[NG-Nitroarginine Methyl Ester co-treated with Dietary Fats] results in increased lipid metabolic process] which results in increased abundance of Lipids], in Heart (PMID 34375928)
- [[morin results in decreased T-helper 17 cell lineage commitment] which affects lipid metabolic process] which results in decreased abundance of Lipids, in T-Lymphocytes, Cells, Cultured (PMID 36121554)
- morroniside inhibits the reaction [[A protein affects lipid metabolic process] which results in increased abundance of Lipids], in Kidney (PMID 37769864)
- [naphthalene affects lipid metabolic process] which affects the abundance of Lipids metabolite, in Lung (PMID 34498071)
- neohesperidin inhibits the reaction [[A mutant form results in increased lipid metabolic process] which results in increased abundance of Lipids], in Liver (PMID 25620042)
- [[NG-Nitroarginine Methyl Ester co-treated with Dietary Fats] results in increased lipid metabolic process] which results in increased abundance of Lipids, in Heart (PMID 34375928)
- [Poloxalene affects lipid metabolic process] which results in increased abundance of Lipids, in Plasma (PMID 36799065)
- [Rosiglitazone affects lipid metabolic process] which results in increased abundance of Lipids, in 3T3-L1 Cells, Adipocytes (PMID 31820560)
- [triphenyl phosphate affects lipid metabolic process] which results in increased abundance of Lipids, in Liver (PMID 36563926)
- Lipids inhibits the reaction [Carbon Tetrachloride results in increased lipid oxidation], in Liver (PMID 25445725)
- Lipids inhibits the reaction [[Carbon Tetrachloride results in increased lipid oxidation] which results in increased abundance of Malondialdehyde], in Liver (PMID 25445725)
- Lipids inhibits the reaction [Carbon Tetrachloride results in increased positive regulation of apoptotic process], in Liver (PMID 25445725)
- Lipids inhibits the reaction [Carbon Tetrachloride results in decreased positive regulation of glutathione peroxidase activity], in Liver (PMID 25445725)
- [MIR222 mRNA results in decreased positive regulation of lipid storage] which results in increased abundance of Lipids, in Aorta (PMID 34862716)
- Lipids inhibits the reaction [Carbon Tetrachloride results in decreased positive regulation of mitochondrial membrane potential], in Liver (PMID 25445725)
- Lipids inhibits the reaction [Carbon Tetrachloride results in increased positive regulation of reactive oxygen species biosynthetic process], in Liver (PMID 25445725)
- Lipids inhibits the reaction [Carbon Tetrachloride results in increased positive regulation of release of cytochrome c from mitochondria], in Liver (PMID 25445725)
- Lipids inhibits the reaction [Carbon Tetrachloride results in decreased positive regulation of superoxide dismutase activity], in Liver (PMID 25445725)
- Lipids inhibits the reaction [Carbon Tetrachloride results in increased regulation of cell cycle], in Liver (PMID 25445725)
- [perfluorooctane sulfonic acid affects regulation of lipid metabolic process] which results in increased abundance of Lipids, in Liver (PMID 31926186)
- [bisphenol A affects regulation of primary metabolic process] which results in increased abundance of Lipids, in Serum (PMID 30208560)
- sodium arsenite inhibits the reaction [[bisphenol A affects regulation of primary metabolic process] which results in increased abundance of Lipids], in Serum (PMID 30208560)
